Organism: Yersinia pestis bv. Antiqua (strain Antiqua)

Member: Galactokinase, gene galK (YPA_1045), UniProt Q1C960, EC 2.7.1.6
  alpha-D-galactose + ATP = alpha-D-galactose 1-phosphate + ADP + H(+) [RHEA:13553]
  Location: Cytoplasm
  Function: Catalyzes the transfer of the gamma-phosphate of ATP to D-galactose to form alpha-D-galactose-1-phosphate (Gal-1-P).
  Evidence for the pathway: by sequence model

Pathway: galactose metabolism (carbohydrate metabolism) in Yersinia pestis bv. Antiqua (strain Antiqua).
